Choline metabolism in cancer
KEGG reference pathway map05231
Class: Human Diseases > Cancer: overview

Abnormal choline metabolism is emerging as a metabolic hallmark that is associated with oncogenesis and tumour progression. Following transformation, oncogenic signalling via pathways such as the RAS and PI3K-AKT pathways, and transcription factors associated with oncogenesis such as hypoxia-inducible factor 1 (HIF1) mediate overexpression and activation of choline cycle enzymes, which causes increased levels of choline-containing precursors and breakdown products of membrane phospholipids. These products of choline phospholipid metabolism, such as phosphocholine (PCho), diacylglycerol (DAG) and phosphatidic acid, may function as second messengers that are essential for the mitogenic activity of growth factors, particularly in the activation of the ras-raf-1-MAPK cascade and protein kinase C pathway.

## Interactions and regulation
Key: -> activation, -| inhibition, => induced expression, =| repressed expression, --- binding, -+- dissociation, ..> indirect effect, -/- lost interaction, ... state change.
EGF group (EGF, PDGFA, PDGFB, PDGFC_D) -> EGFR/PDGFRA/PDGFRB
EGFR/PDGFRA/PDGFRB -> GRB2; PIK3CA_B_D/PIK3R1_2_3
GRB2 -> SOS
SOS -> HRAS/KRAS/NRAS
HRAS/KRAS/NRAS -> RAF1; RALGDS
HRAS/KRAS/NRAS -> PLD1_2; PLCG1 (indirect effect)
RAF1 -> PLD1_2; CHK (indirect effect)
RAF1 -> MAP2K1/MAP2K2 (phosphorylation)
MAP2K1/MAP2K2 -> ERK (phosphorylation)
ERK -| PCYT1 (phosphorylation)
ERK => PLA2G4
RALGDS -> JNK
RALGDS -> PLD1_2; CHK (indirect effect)
JNK -| PCYT1 (phosphorylation)
JNK => PLA2G4
PIK3CA_B_D/PIK3R1_2_3 -> Phosphatidylinositol-3,4,5-trisphosphate
PIK3CA_B_D/PIK3R1_2_3 -> CHK; PLD1_2 (indirect effect)
Phosphatidylinositol-3,4,5-trisphosphate -> PDPK1
PDPK1 -> AKT
AKT -| TSC1/TSC2 (phosphorylation)
RHEB -> MTOR
MTOR -> RPS6KB (phosphorylation)
MTOR -| EIF4EBP1 (phosphorylation)
SP1 -> SLC5A7 group (SLC5A7, SLC44A1, SLC44A2_4_5, SLC44A3, SLC22A1, SLC22A2, SLC22A3, SLC22A4_5_21) (indirect effect)
HIF1A -> CHK (indirect effect)
Phosphatidate -> RAF1; MTOR; PIP5K; RAC1/RAC2/RAC3
RAC1/RAC2/RAC3 -> WASF1/WASF2/WASF3 (indirect effect)
PIP5K -> WAS (indirect effect)
JUN/FOS -> CHK (indirect effect)
SP1 -> PLD1_2 (indirect effect)
SP1 -> PCYT1 (indirect effect)
Diacylglycerol -> PRKCA/PRKCB/PRKCG

## Orthologs on the map
1-phosphatidylinositol-4-phosphate 5-kinase (PIP5K, K00889) [EC 2.7.1.68]: human PIP5K1C, PIP5K1A, PIP5K1B; budding yeast MSS4
diacylglycerol kinase (ATP) (dgkA, DGK, K00901) [EC 2.7.1.107]: human DGKK, DGKA, DGKB, DGKG, DGKH, DGKQ, DGKZ, DGKE, DGKD, DGKI; E. coli dgkA
phosphatidylinositol-4,5-bisphosphate 3-kinase catalytic subunit alpha/beta/delta (PIK3CA_B_D, K00922) [EC 2.7.1.153]: human PIK3CA, PIK3CB, PIK3CD, PIK3CG
choline-phosphate cytidylyltransferase (PCYT1, K00968) [EC 2.7.7.15]: human PCYT1A, PCYT1B; budding yeast PCT1
diacylglycerol cholinephosphotransferase (CHPT1, CPT1, K00994) [EC 2.7.8.2]: human CHPT1; budding yeast CPT1
phospholipid phosphatase (PLPP1_2_3, K01080) [EC 3.1.3.4, 3.1.3.113, 3.1.3.114, 3.1.3.115]: human PLPP1, PLPP2, PLPP3
phospholipase D1/2 (PLD1_2, K01115) [EC 3.1.4.4]: human PLD1, PLD2; budding yeast SPO14
phosphatidylinositol phospholipase C, gamma-1 (PLCG1, K01116) [EC 3.1.4.11]: human PLCG1
phosphoinositide-3-kinase regulatory subunit alpha/beta/delta (PIK3R1_2_3, K02649): human P3R3URF-PIK3R3, PIK3R5, PIK3R1, PIK3R2, PIK3R3
classical protein kinase C alpha type (PRKCA, K02677) [EC 2.7.11.13]: human PRKCA, PRKCB, PRKCG; budding yeast PKC1
GTPase HRas (HRAS, K02833): human HRAS
son of sevenless (SOS, K03099): human SOS1, SOS2; budding yeast CDC25
epidermal growth factor (EGF, K04357): human EGF
platelet-derived growth factor subunit A (PDGFA, K04359): human PDGFA, PDGFB
epidermal growth factor receptor (EGFR, ERBB1, K04361) [EC 2.7.10.1]: human EGFR
platelet-derived growth factor receptor alpha (PDGFRA, CD140A, K04363) [EC 2.7.10.1]: human PDGFRA
growth factor receptor-bound protein 2 (GRB2, K04364): human GRB2
RAF proto-oncogene serine/threonine-protein kinase (RAF1, K04366) [EC 2.7.11.1]: human RAF1
mitogen-activated protein kinase kinase 1 (MAP2K1, MEK1, K04368) [EC 2.7.12.2]: human MAP2K1
mitogen-activated protein kinase kinase 2 (MAP2K2, MEK2, K04369) [EC 2.7.12.2]: human MAP2K2
mitogen-activated protein kinase 1/3 (ERK, MAPK1_3, K04371) [EC 2.7.11.24]: human MAPK1, MAPK3; budding yeast FUS3, KSS1
proto-oncogene protein c-fos (FOS, K04379): human FOS
Ras-related C3 botulinum toxin substrate 1 (RAC1, K04392): human RAC1
mitogen-activated protein kinase 8/9/10 (c-Jun N-terminal kinase) (JNK, K04440) [EC 2.7.11.24]: human MAPK8, MAPK9, MAPK10
transcription factor AP-1 (JUN, K04448): human JUN
RAC serine/threonine-protein kinase (AKT, K04456) [EC 2.7.11.1]: human AKT3, AKT1, AKT2
transcription factor Sp1 (SP1, K04684): human SP1
ribosomal protein S6 kinase beta (RPS6KB, K04688) [EC 2.7.11.1]: human RPS6KB1, RPS6KB2
platelet-derived growth factor receptor beta (PDGFRB, CD140B, K05089) [EC 2.7.10.1]: human PDGFRB
platelet derived growth factor C/D (PDGFC_D, K05450): human PDGFC, PDGFD
Wiskott-Aldrich syndrome protein (WAS, K05747): human WAS, WASL
WAS protein family, member 2 (WASF2, K05748): human WASF2
WAS protein family, member 1 (WASF1, K05753): human WASF1
WAS protein family, member 3 (WASF3, K06083): human WASF3
lysophospholipase I (LYPLA1, K06128) [EC 3.1.1.5]: human LYPLA1
3-phosphoinositide dependent protein kinase-1 (PDPK1, K06276) [EC 2.7.11.1]: human PDPK1; budding yeast PKH3, PKH1, PKH2
solute carrier family 44 (choline transporter-like protein), member 1 (SLC44A1, CD92, K06515): human SLC44A1
serine/threonine-protein kinase mTOR (MTOR, FRAP, K07203) [EC 2.7.11.1]: human MTOR; budding yeast TOR1, TOR2
eukaryotic translation initiation factor 4E binding protein 1 (EIF4EBP1, K07205): human EIF4EBP1
tuberous sclerosis 1 (TSC1, K07206): human TSC1
tuberous sclerosis 2 (TSC2, K07207): human TSC2
Ras homolog enriched in brain (RHEB, K07208): human RHEB; budding yeast RHB1
GTPase KRas (KRAS, KRAS2, K07827): human KRAS; budding yeast RAS2, RAS1
GTPase NRas (NRAS, K07828): human NRAS
Ras-related C3 botulinum toxin substrate 2 (RAC2, K07860): human RAC2
Ras-related C3 botulinum toxin substrate 3 (RAC3, K07861): human RAC3
MFS transporter, OCT family, solute carrier family 22 (organic cation transporter), member 1 (SLC22A1, OCT1, K08198): human SLC22A1
MFS transporter, OCT family, solute carrier family 22 (organic cation transporter), member 2 (SLC22A2, OCT2, K08199): human SLC22A2
MFS transporter, OCT family, solute carrier family 22 (organic cation transporter), member 3 (SLC22A3, OCT3, K08200): human SLC22A3
MFS transporter, OCT family, solute carrier family 22 (organic cation transporter), member 4/5/21 (SLC22A4_5_21, OCTN, K08202): human SLC22A4, SLC22A5
hypoxia-inducible factor 1 alpha (HIF1A, K08268): human HIF1A
ral guanine nucleotide dissociation stimulator (RALGDS, K08732): human RALGDS
choline/ethanolamine kinase (CHK, K14156) [EC 2.7.1.32, 2.7.1.82]: human CHKA, CHKB
solute carrier family 5 (high affinity choline transporter), member 7 (SLC5A7, CHT1, K14387): human SLC5A7
solute carrier family 44 (choline transporter-like protein), member 3 (SLC44A3, K15282): human SLC44A3
solute carrier family 44 (choline transporter-like protein), member 2/4/5 (SLC44A2_4_5, K15377): human SLC44A5, SLC44A2, SLC44A4
cytosolic phospholipase A2 (PLA2G4, CPLA2, K16342) [EC 3.1.1.4]: human PLA2G4B, PLA2G4E, PLA2G4F, PLA2G4D, PLA2G4A, PLA2G4C, JMJD7-PLA2G4B
platelet-derived growth factor subunit B (PDGFB, K17386): human PDGFB
glycerophosphocholine phosphodiesterase GPCPD1 (GPCPD1, K18695) [EC 3.1.4.2]: human GPCPD1
classical protein kinase C beta type (PRKCB, K19662) [EC 2.7.11.13]: human PRKCB
classical protein kinase C gamma type (PRKCG, K19663) [EC 2.7.11.13]: human PRKCG

## Compounds
sn-Glycerol 3-phosphate (C00093)
Choline (C00114)
Phosphatidylcholine (C00157)
Fatty acid (C00162)
Diacylglycerol (C00165)
CDP-choline (C00307)
Phosphatidate (C00416)
Choline phosphate (C00588)
sn-Glycero-3-phosphocholine (C00670)
1-Acyl-sn-glycero-3-phosphocholine (C04230)
Phosphatidylinositol-3,4,5-trisphosphate (C05981)

## Related pathways
Glycerophospholipid metabolism (map00564)
MAPK signaling pathway (map04010)
mTOR signaling pathway (map04150)
PI3K-Akt signaling pathway (map04151)
Regulation of actin cytoskeleton (map04810)

## References
Glunde K et al. Choline metabolism in malignant transformation. Nat Rev Cancer 11:835-48 (2011) doi:10.1038/nrc3162
Beloueche-Babari M et al. Metabolic assessment of the action of targeted cancer therapeutics using magnetic resonance spectroscopy. Br J Cancer 102:1-7 (2010) doi:10.1038/sj.bjc.6605457
Abalsamo L et al. Inhibition of phosphatidylcholine-specific phospholipase C results in loss of mesenchymal traits in metastatic breast cancer cells. Breast Cancer Res 14:R50 (2012) doi:10.1186/bcr3151
Foster DA. Phosphatidic acid signaling to mTOR: signals for the survival of human cancer cells. Biochim Biophys Acta 1791:949-55 (2009) doi:10.1016/j.bbalip.2009.02.009
Beloueche-Babari M et al. Identification of magnetic resonance detectable metabolic changes associated with inhibition of phosphoinositide 3-kinase signaling in human breast cancer cells. Mol Cancer Ther 5:187-96 (2006) doi:10.1158/1535-7163.MCT-03-0220
Ridgway ND. The role of phosphatidylcholine and choline metabolites to cell proliferation and survival. Crit Rev Biochem Mol Biol 48:20-38 (2013) doi:10.3109/10409238.2012.735643
Awwad HM et al. The role of choline in prostate cancer. Clin Biochem 45:1548-53 (2012) doi:10.1016/j.clinbiochem.2012.08.012
Iorio E et al. Alterations of choline phospholipid metabolism in ovarian tumor progression. Cancer Res 65:9369-76 (2005) doi:10.1158/0008-5472.CAN-05-1146
Ackerstaff E et al. Choline phospholipid metabolism: a target in cancer cells? J Cell Biochem 90:525-33 (2003) doi:10.1002/jcb.10659
Park JB et al. Phospholipase signalling networks in cancer. Nat Rev Cancer 12:782-92 (2012) doi:10.1038/nrc3379
Yalcin A et al. Selective inhibition of choline kinase simultaneously attenuates MAPK and PI3K/AKT signaling. Oncogene 29:139-49 (2010) doi:10.1038/onc.2009.317
Glunde K et al. MRS and MRSI guidance in molecular medicine: targeting and monitoring of choline and glucose metabolism in cancer. NMR Biomed 24:673-90 (2011) doi:10.1002/nbm.1751
Scott SA et al. Design of isoform-selective phospholipase D inhibitors that modulate cancer cell invasiveness. Nat Chem Biol 5:108-17 (2009) doi:10.1038/nchembio.140
Foster DA and Xu L. Phospholipase D in cell proliferation and cancer. Mol Cancer Res 1:789-800 (2003)
Zhou H and Huang S. mTOR signaling in cancer cell motility and tumor metastasis. Crit Rev Eukaryot Gene Expr 20:1-16 (2010) doi:10.1615/critreveukargeneexpr.v20.i1.10
PubMed ids linked to this entry: 14517341, 14523987, 16230400, 16432178, 19136975, 19264150, 19855431, 19935796, 20528734, 21793073, 22089420, 22429397, 22921309, 23076158, 23350810
